Caption: Schematic model depicting the proposed signaling pathway in LH/hCG-induced LHR mRNA down-regulation. Binding of ligand to LH receptor induces activation of ERK½ through the cAMP/PKA pathway. This leads to an increase in the expression of LRBP and thereby its LHR mRNA binding activity, which ultimately results in LHR mRNA degradation.
Paper: Luteinizing Hormone Receptor mRNA Down-Regulation Is Mediated through ERK-Dependent Induction of RNA Binding Protein. Bindu Menon, et al. Mol Endocrinol. 2011 Feb;25(2):282-290. PMC3386540, F6
Pathway figure: Schematic model depicting the proposed signaling pathway in LH/hCG-induced LHR mRNA down-regulation
